Regulon: HmgQ regulon
Organism: Shewanella sp ANA-3
Source: RegPrecise 3
Regulator type: Transcription factor
Regulation mode: activator (repressor)
Size: 3 genes in 2 operons
Method: comparative genomics reconstruction; positions are relative to the first gene's start codon
Biological process: Tyrosine degradation
Effector: 4-hydroxyphenylpyruvate
Regulator family: LysR
Regulator locus tag: Shewana3_2480
Regulog: HmgQ - Shewanellaceae

Regulated operons:
Operon hmgQ
  Site: ATCTAAAAATTAGAT at -79 (score 5.8)
  hmgQ (Shewana3_2480): Tyrosine degradation transcriptional regulator, LysR family
Operon hmgA-hpd
  Site: ATCTAATTTTTAGAT at -150 (score 5.8)
  hmgA (Shewana3_2481): Homogentisate 1,2-dioxygenase (EC 1.13.11.5)
  hpd (Shewana3_2482): 4-hydroxyphenylpyruvate dioxygenase (EC 1.13.11.27)
